Possible Homo sapiens genes, matched automatically to the figure's text: TRPC6, SRF, GC, CNP, RHOA, BAD, INS, VASP

Caption: cGMP-PKG signaling pathway highlighting candidate LACD gene Rgs2 (red star), established CD genes CNA1 (gold star), and two additional STRING interactor genes INS and AKT1 (green star)
Paper: Systematic Ocular Phenotyping of Knockout Mouse Lines Identifies Genes Associated With Age-Related Corneal Dystrophies. Andrew Briere, et al. Invest Ophthalmol Vis Sci. 2025 May;66(5). PMC12060066, F4
Pathway figure: Systematic Ocular Phenotyping of Knockout Mouse Lines Identifies Genes Associated With Age-Related Corneal Dystrophies
